MNXR191899: L-ascorbate oxidase

Reaction: 4 monodehydro-L-ascorbate radical + 2 H2O = 4 L-ascorbate + O2
Mass and charge balanced.
Compounds:
- monodehydro-L-ascorbate radical (MNXM1106976; chebi:59513), C6H6O6, charge -1, SMILES [O]C1=C([O-])C(=O)O[C@@H]1[C@@H](O)CO
- H2O (WATER; mnx:WATER), H2O, charge 0, SMILES [H]O[H]
- L-ascorbate (MNXM727871; chebi:38290), C6H7O6, charge -1, SMILES O=C1O[C@H]([C@@H](O)CO)C([O-])=C1O
- O2 (MNXM735438; chebi:15379), O2, charge 0, SMILES O=O
EC numbers: 1.10.3.3 (L-ascorbate oxidase)

The same reaction in each source database:
- MetaCyc RXN-3541: 4 L-ascorbate + dioxygen + 4 H+ => 4 monodehydroascorbate radical + 2 H2O
- Rhea 30243: 4 L-ascorbate + O2 = 4 monodehydro-L-ascorbate radical + 2 H2O
